Caption: Mechanism of excessive inflammation and oxidative stress in ALI/ARDS. When lung endothelial cells are damaged, NADPH oxidase promotes the production of the superoxide anion (O2−), and xanthine oxidase (XO) catalyzes the oxidation of purine substrates to produce uric acid and O2−. In addition, NO derived from endothelial nitric oxide synthase (eNOS) forms highly reactive peroxynitrite with O2− (ONOO-), exacerbating nitrification and oxidative damage in the lungs. Under the stimulation of various inflammatory and oxidative factors, macrophages polarize into M1 and M2 types. M1 macrophages secrete pro-inflammatory factors such as IL-6, MCP-1, and TNFα and aggravate neutrophil infiltration, leading to severe acute inflammatory injury of the lung. M2 macrophages secrete IL-10, TGFβ, and other factors conducive to inflammatory control, but the excessive production of these factors will aggravate the process of pulmonary fibrosis. In conclusion, the vicious cycle formed by excessive inflammation and oxidative stress intensifies the pathogenesis of ALI/ARDS.
Paper: The protective effect of natural medicines against excessive inflammation and oxidative stress in acute lung injury by regulating the Nrf2 signaling pathway. Rumei Luan, et al. Front Pharmacol. 2022;13:1039022. PMC9709415, F2
Pathway figure: Protective effect of natural medicines against excessive inflammation and oxidative stress in acute lung injury by regulating the Nrf2 signaling pathway
